Left side:
- butanamide: CHEBI:50724; formula C4H9NO, charge 0; SMILES CCCC(N)=O
Right side:
- butanenitrile [butyronitrile]: CHEBI:51937; formula C4H7N, charge 0; SMILES CCCC#N
- H2O [water]: CHEBI:15377; formula H2O, charge 0; SMILES O
Reaction SMILES (left to right): CCCC(N)=O>>CCCC#N.[H]O[H]
Status: approved, chemically balanced.

Literature: PMID:2013281

These participants make up RHEA:85651: butanamide = butanenitrile + H2O
Gene Ontology function: GO:0018822 nitrile hydratase activity
Cross-references: MetaCyc RXN-14726
Comment: Published in: Asano Y., Fujishiro K., Tani Y., Yamada H. (1992) Aliphatic Nitrile Hydratase from Arthrobacter sp. J-1 Purification and Characterization. Agric. Biol. Chem. 46: 1165-1174. DOI:10.1271/bbb1961.46.1165
Specific form of: an aliphatic primary amide = an aliphatic nitrile + H2O (RHEA:12673)
